Ortholog: neuraminyllactose-binding hemagglutinin
KEGG ortholog K15846
Symbol: hpaA

## Pathways
  Epithelial cell signaling in Helicobacter pylori infection (map05120)

## References
  Peek RM Jr and Crabtree JE. Helicobacter infection and gastric neoplasia. J Pathol 208:233-48 (2006) PMID:16362989
  Zanotti G and Cendron L. Structural and functional aspects of the Helicobacter pylori secretome. World J Gastroenterol 20:1402-23 (2014) PMID:24587618
